RDH12, retinol dehydrogenase 12 (all-trans/9-cis/11-cis) (Homo sapiens)
============================================================

Lipid-related gene in the LIPID MAPS Proteome Database (LMP000521). Gene ID 145226. UniProt Q96NR8.

Synonyms: LCA13; LCA3; RP53; SDR7C2
Alternate names: retinol dehydrogenase 12; all-trans and 9-cis retinol dehydrogenase; retinol dehydrogenase 12, all-trans and 9-cis; short chain dehydrogenase/reductase family 7C, member 2
Map Location: 14q24.1
EC Number: 1.1.1.-
Summary: The protein encoded by this gene is an NADPH-dependent retinal reductase whose highest activity is toward 9-cis and all-trans-retinol. The encoded enzyme also plays a role in the metabolism of short-chain aldehydes but does not exhibit steroid dehydrogenase activity. Defects in this gene are a cause of Leber congenital amaurosis type 3 (LCA3). [provided by RefSeq, Jul 2008]
Disease: Leber congenital amaurosis 13 (LCA13) [MIM
Disease: Retinitis pigmentosa 53 (RP53) [MIM
Function: Exhibits an oxidoreductive catalytic activity towards retinoids. Most efficient as an NADPH-dependent retinal reductase. Displays high activity toward 9-cis and all-trans-retinol. Also involved in the metabolism of short-chain aldehydes. No steroid dehydrogenase activity detected. Might be the key enzyme in the formation of 11-cis-retinal from 11-cis-retinol during regeneration of the cone visual pigments.
Similarity: Belongs to the short-chain dehydrogenases/reductases (SDR) family.
Tissue Specificity: Widely expressed, mostly in eye, kidney, brain, skeletal muscle and stomach.
KEGG pathways: Retinol metabolism
Reactome pathways: The canonical retinoid cycle in rods (twilight vision)
GO function: retinol dehydrogenase activity (IDA)
GO process: photoreceptor cell maintenance (TAS); phototransduction, visible light (TAS); retinoid metabolic process (TAS); retinol metabolic process (IDA); visual perception (TAS)
GO component: intracellular (IDA); photoreceptor inner segment membrane (TAS)
Domains: Glucose/ribitol dehydrogenase; NAD(P)-binding domain; Short-chain dehydrogenase/reductase SDR